7-[(3S)-3-Amino-3-(methoxycarbonyl)propyl]wyosine in tRNA(Phe) (cpd31261) in ModelSEED biochemistry

formula C29H41N6O22P3R2, charge -2, mass 0.0

KEGG C20659

Formed in:
- S-Adenosyl-L-methionine + 7-[(3S)-(3-Amino-3-carboxypropyl)]wyosine in tRNA(Phe) <=> S-Adenosyl-homocysteine + 7-[(3S)-3-Amino-3-(methoxycarbonyl)propyl]wyosine in tRNA(Phe) (rxn40342, EC 2.1.1.290)
Consumed in:
- CO2 + S-Adenosyl-L-methionine + 7-[(3S)-3-Amino-3-(methoxycarbonyl)propyl]wyosine in tRNA(Phe) <=> S-Adenosyl-homocysteine + 3 H+ + Wybutosine in tRNA(Phe) (rxn40343, EC 2.3.1.231)